MNXR156889: Exchange reaction for Losartan-M1 in hepatic vein

Reaction: Losartan-M1 [side 1] = Losartan-M1 [side 2]
Mass and charge balanced. Transport between compartments.
Compounds:
- Losartan-M1 (MNXM744775; biggM:lstnm1), C22H23ClN6O2, charge 0, SMILES CCCCC1=NC(Cl)=C(CO)N1C(O)C1=CC=C(C2=CC=CC=C2C2=NN=NN2)C=C1

The same reaction in each source database:
- BiGG EX_lstnm1_e (Exchange reaction for Losartan-M1 in hepatic vein): Losartan-M1 [model boundary] = Losartan-M1 [extracellular]
- BiGG LSTNM1itr: Losartan-M1 [endoplasmic reticulum] = Losartan-M1 [cytosol]
- BiGG LSTNM1tev (Efflux of Losartan-M1 into hepatic vein): Losartan-M1 [extracellular] = Losartan-M1 [cytosol]
